RHEA:25888: quinolinate synthase (part 1 of 2)

Enzyme classification: EC 2.5.1.72, quinolinate synthase
Equation: iminosuccinate + dihydroxyacetone phosphate = quinolinate + phosphate + 2 H2O + H(+)
Participants:
- iminosuccinate [iminoaspartate(1−)]: CHEBI:77875; formula C4H4NO4, charge -1; SMILES [NH2+]=C(CC(=O)[O-])C(=O)[O-]
- dihydroxyacetone phosphate [glycerone phosphate(2−)]: CHEBI:57642; formula C3H5O6P, charge -2; SMILES O=C(CO)COP(=O)([O-])[O-]
- quinolinate [quinolinate(2−)]: CHEBI:29959; formula C7H3NO4, charge -2; SMILES O=C([O-])c1cccnc1C(=O)[O-]
- phosphate [hydrogenphosphate]: CHEBI:43474; formula HO4P, charge -2; SMILES O=P([O-])([O-])O
- H(+) [hydron]: CHEBI:15378; formula H, charge 1; SMILES [H+]
- 2 x H2O [water]: CHEBI:15377; formula H2O, charge 0; SMILES O
Reaction SMILES (left to right): [NH2+]=C(CC(=O)[O-])C(=O)[O-].O=C(CO)COP(=O)([O-])[O-]>>O=C([O-])C1=CC=CN=C1C(=O)[O-].O=P([O-])([O-])O.[H]O[H].[H]O[H].[H+]
Status: approved, chemically balanced.
Gene Ontology function: GO:0008987 quinolinate synthetase A activity
Cross-references: EcoCyc QUINOLINATE-SYNTHA-RXN; MetaCyc QUINOLINATE-SYNTHA-RXN; KEGG R04292

Enzymes curated in Swiss-Prot (248 proteins, 245 organisms):
- Arabidopsis thaliana (Mouse-ear cress): QS, Quinolinate synthase, chloroplastic (Q9FGS4; experimental; PMID:17452319, PMID:18978034)
- Bacillus subtilis (strain 168): nadA, Quinolinate synthase (Q9KWZ1; physiological direction left-to-right; experimental; PMID:18959769)
- Escherichia coli (strain K12): nadA, Quinolinate synthase (P11458; physiological direction left-to-right; experimental; PMID:10648170, PMID:15898769, PMID:15967443, PMID:18674537)
- Pyrococcus furiosus (strain ATCC 43587 / DSM 3638 / JCM 8422 / Vc1): nadA, Quinolinate synthase (Q8TZL3; physiological direction left-to-right; experimental; PMID:23999292)
- Pyrococcus horikoshii (strain ATCC 700860 / DSM 12428 / JCM 9974 / NBRC 100139 / OT-3): nadA, Quinolinate synthase (O57767; physiological direction left-to-right; experimental; PMID:15937336, PMID:27224840)
- Acidobacterium capsulatum (strain ATCC 51196 / DSM 11244 / BCRC 80197 / JCM 7670 / NBRC 15755 / NCIMB 13165 / 161): nadA, Quinolinate synthase (C1F557; physiological direction left-to-right; by sequence model)
- Agrobacterium fabrum (strain C58 / ATCC 33970) (Agrobacterium tumefaciens (strain C58)): nadA, Quinolinate synthase (Q8U8J3; physiological direction left-to-right; by sequence model)
- Alkaliphilus metalliredigens (strain QYMF): nadA, Quinolinate synthase (A6TJ92; physiological direction left-to-right; by sequence model)
- Anoxybacillus flavithermus (strain DSM 21510 / WK1): nadA, Quinolinate synthase (B7GIR9; physiological direction left-to-right; by sequence model)
- Aquifex aeolicus (strain VF5): nadA, Quinolinate synthase (O67730; physiological direction left-to-right; by sequence model)
- Bacillus anthracis: nadA, Quinolinate synthase (Q81LG1; physiological direction left-to-right; by sequence model)
- Bacillus anthracis (strain A0248): nadA, Quinolinate synthase (C3P9B5; physiological direction left-to-right; by sequence model)
- Bacillus anthracis (strain CDC 684 / NRRL 3495): nadA, Quinolinate synthase (C3L6V9; physiological direction left-to-right; by sequence model)
- Bacillus cereus (strain 03BB102): nadA, Quinolinate synthase (C1ETM6; physiological direction left-to-right; by sequence model)
- Bacillus cereus (strain AH187): nadA, Quinolinate synthase (B7HQI6; physiological direction left-to-right; by sequence model)
- Bacillus cereus (strain AH820): nadA, Quinolinate synthase (B7JQ14; physiological direction left-to-right; by sequence model)
- Bacillus cereus (strain ATCC 10987 / NRS 248): nadA, Quinolinate synthase (Q730A4; physiological direction left-to-right; by sequence model)
- Bacillus cereus (strain ATCC 14579 / DSM 31 / CCUG 7414 / JCM 2152 / NBRC 15305 / NCIMB 9373 / NCTC 2599 / NRRL B-3711): nadA, Quinolinate synthase (Q817V8; physiological direction left-to-right; by sequence model)
- Bacillus cereus (strain B4264): nadA, Quinolinate synthase (B7HE61; physiological direction left-to-right; by sequence model)
- Bacillus cereus (strain G9842): nadA, Quinolinate synthase (B7IIT9; physiological direction left-to-right; by sequence model)
- Bacillus cereus (strain Q1): nadA, Quinolinate synthase (B9IZ04; physiological direction left-to-right; by sequence model)
- Bacillus cereus (strain ZK / E33L): nadA, Quinolinate synthase (Q634B5; physiological direction left-to-right; by sequence model)
- Bacillus cytotoxicus (strain DSM 22905 / CIP 110041 / 391-98 / NVH 391-98): nadA, Quinolinate synthase (A7GTA8; physiological direction left-to-right; by sequence model)
- Bacillus licheniformis (strain ATCC 14580 / DSM 13 / JCM 2505 / CCUG 7422 / NBRC 12200 / NCIMB 9375 / NCTC 10341 / NRRL NRS-1264 / Gibson 46): nadA, Quinolinate synthase (Q65GN4; physiological direction left-to-right; by sequence model)
- Bacillus mycoides (strain KBAB4) (Bacillus weihenstephanensis): nadA, Quinolinate synthase (A9VIQ3; physiological direction left-to-right; by sequence model)
- Bacillus pumilus (strain SAFR-032): nadA, Quinolinate synthase (A8FFS2; physiological direction left-to-right; by sequence model)
- Bacillus thuringiensis (strain Al Hakam): nadA, Quinolinate synthase (A0RJ35; physiological direction left-to-right; by sequence model)
- Bacillus thuringiensis subsp. konkukian (strain 97-27): nadA, Quinolinate synthase (Q6HD97; physiological direction left-to-right; by sequence model)
- Bacillus velezensis (strain DSM 23117 / BGSC 10A6 / LMG 26770 / FZB42) (Bacillus amyloliquefaciens subsp. plantarum): nadA, Quinolinate synthase (A7Z774; physiological direction left-to-right; by sequence model)
- Burkholderia ambifaria (strain ATCC BAA-244 / DSM 16087 / CCUG 44356 / LMG 19182 / AMMD) (Burkholderia cepacia (strain AMMD)): nadA, Quinolinate synthase (Q0BCL4; physiological direction left-to-right; by sequence model)
- Burkholderia ambifaria (strain MC40-6): nadA, Quinolinate synthase (B1YV98; physiological direction left-to-right; by sequence model)
- Burkholderia cenocepacia (strain HI2424): nadA, Quinolinate synthase (A0K9S9; physiological direction left-to-right; by sequence model)
- Burkholderia lata (strain ATCC 17760 / DSM 23089 / LMG 22485 / NCIMB 9086 / R18194 / 383): nadA, Quinolinate synthase (Q39DN4; physiological direction left-to-right; by sequence model)
- Burkholderia mallei (strain ATCC 23344): nadA, Quinolinate synthase (Q62HM0; physiological direction left-to-right; by sequence model)
- Burkholderia mallei (strain NCTC 10229): nadA, Quinolinate synthase (A2S4Z4; physiological direction left-to-right; by sequence model)
- Burkholderia mallei (strain NCTC 10247): nadA, Quinolinate synthase (A3MN00; physiological direction left-to-right; by sequence model)
- Burkholderia mallei (strain SAVP1): nadA, Quinolinate synthase (A1V6U5; physiological direction left-to-right; by sequence model)
- Burkholderia orbicola (strain AU 1054): nadA, Quinolinate synthase (Q1BUA7; physiological direction left-to-right; by sequence model)
- Burkholderia orbicola (strain MC0-3): nadA, Quinolinate synthase (B1JXB7; physiological direction left-to-right; by sequence model)
- Burkholderia pseudomallei (strain 1106a): nadA, Quinolinate synthase (A3NSD8; physiological direction left-to-right; by sequence model)
- Burkholderia pseudomallei (strain 668): nadA, Quinolinate synthase (A3N6Q4; physiological direction left-to-right; by sequence model)
- Burkholderia pseudomallei (strain K96243): nadA, Quinolinate synthase (Q63WH7; physiological direction left-to-right; by sequence model)
- Burkholderia thailandensis (strain ATCC 700388 / DSM 13276 / CCUG 48851 / CIP 106301 / E264): nadA, Quinolinate synthase (Q2T0G7; physiological direction left-to-right; by sequence model)
- Caldicellulosiruptor bescii (strain ATCC BAA-1888 / DSM 6725 / KCTC 15123 / Z-1320) (Anaerocellum thermophilum): nadA, Quinolinate synthase (B9MRK8; physiological direction left-to-right; by sequence model)
- Caldicellulosiruptor saccharolyticus (strain ATCC 43494 / DSM 8903 / Tp8T 6331): nadA, Quinolinate synthase (A4XKC7; physiological direction left-to-right; by sequence model)
- Caulobacter vibrioides (strain ATCC 19089 / CIP 103742 / CB 15) (Caulobacter crescentus): nadA, Quinolinate synthase (Q9A4C4; physiological direction left-to-right; by sequence model)
- Caulobacter vibrioides (strain NA1000 / CB15N) (Caulobacter crescentus): nadA, Quinolinate synthase (B8H2F3; physiological direction left-to-right; by sequence model)
- Chlorobaculum parvum (strain DSM 263 / NCIMB 8327) (Chlorobium vibrioforme subsp. thiosulfatophilum): nadA, Quinolinate synthase (B3QM61; physiological direction left-to-right; by sequence model)
- Chlorobaculum tepidum (strain ATCC 49652 / DSM 12025 / NBRC 103806 / TLS) (Chlorobium tepidum): nadA, Quinolinate synthase (Q8KEW2; physiological direction left-to-right; by sequence model)
- Chlorobium phaeobacteroides (strain DSM 266 / SMG 266 / 2430): nadA, Quinolinate synthase (A1BEP5; physiological direction left-to-right; by sequence model)
- Chloroherpeton thalassium (strain ATCC 35110 / GB-78): nadA, Quinolinate synthase (B3QS01; physiological direction left-to-right; by sequence model)
- Citrifermentans bemidjiense (strain ATCC BAA-1014 / DSM 16622 / JCM 12645 / Bem) (Geobacter bemidjiensis): nadA, Quinolinate synthase (B5EC56; physiological direction left-to-right; by sequence model)
- Clostridioides difficile (strain 630) (Peptoclostridium difficile): nadA, Quinolinate synthase (Q185P4; physiological direction left-to-right; by sequence model)
- Clostridium acetobutylicum (strain ATCC 824 / DSM 792 / JCM 1419 / IAM 19013 / LMG 5710 / NBRC 13948 / NRRL B-527 / VKM B-1787 / 2291 / W): nadA, Quinolinate synthase (Q97K94; physiological direction left-to-right; by sequence model)
- Clostridium kluyveri (strain ATCC 8527 / DSM 555 / NBRC 12016 / NCIMB 10680 / K1): nadA, Quinolinate synthase (A5N670; physiological direction left-to-right; by sequence model)
- Clostridium kluyveri (strain NBRC 12016): nadA, Quinolinate synthase (B9DZP5; physiological direction left-to-right; by sequence model)
- Clostridium novyi (strain NT): nadA, Quinolinate synthase (A0Q1U7; physiological direction left-to-right; by sequence model)
- Clostridium perfringens (strain 13 / Type A): nadA, Quinolinate synthase (Q8XNE3; physiological direction left-to-right; by sequence model)
- Clostridium perfringens (strain ATCC 13124 / DSM 756 / JCM 1290 / NCIMB 6125 / NCTC 8237 / Type A): nadA, Quinolinate synthase (Q0TU51; physiological direction left-to-right; by sequence model)
- Clostridium perfringens (strain SM101 / Type A): nadA, Quinolinate synthase (Q0SVZ5; physiological direction left-to-right; by sequence model)
- Corynebacterium glutamicum (strain ATCC 13032 / DSM 20300 / JCM 1318 / BCRC 11384 / CCUG 27702 / LMG 3730 / NBRC 12168 / NCIMB 10025 / NRRL B-2784 / 534): nadA, Quinolinate synthase (Q8NRI0; physiological direction left-to-right; by sequence model)
- Cyanophora paradoxa: nadA, Quinolinate synthase (P31179; physiological direction left-to-right; by sequence model)
- Cyanothece sp. (strain PCC 7425 / ATCC 29141): nadA, Quinolinate synthase (B8HNE6; physiological direction left-to-right; by sequence model)
- Dehalococcoides mccartyi (strain ATCC BAA-2100 / JCM 16839 / KCTC 5957 / BAV1): nadA, Quinolinate synthase (A5FPF7; physiological direction left-to-right; by sequence model)
- Dehalococcoides mccartyi (strain ATCC BAA-2266 / KCTC 15142 / 195) (Dehalococcoides ethenogenes (strain 195)): nadA, Quinolinate synthase (Q3Z663; physiological direction left-to-right; by sequence model)
- Dehalococcoides mccartyi (strain CBDB1): nadA, Quinolinate synthase (Q3ZW59; physiological direction left-to-right; by sequence model)
- Desulforudis audaxviator (strain MP104C): nadA, Quinolinate synthase (B1I1G4; physiological direction left-to-right; by sequence model)
- Ectopseudomonas mendocina (strain ymp) (Pseudomonas mendocina): nadA, Quinolinate synthase (A4XRT1; physiological direction left-to-right; by sequence model)
- Ehrlichia canis (strain Jake): nadA, Quinolinate synthase (Q3YT89; physiological direction left-to-right; by sequence model)
- Ehrlichia chaffeensis (strain ATCC CRL-10679 / Arkansas): nadA, Quinolinate synthase (O05104; physiological direction left-to-right; by sequence model)
- Enterobacter sp. (strain 638): nadA, Quinolinate synthase (A4W892; physiological direction left-to-right; by sequence model)
- Erwinia tasmaniensis (strain DSM 17950 / CFBP 7177 / CIP 109463 / NCPPB 4357 / Et1/99): nadA, Quinolinate synthase (B2VBT3; physiological direction left-to-right; by sequence model)
- Escherichia coli (strain 55989 / EAEC): nadA, Quinolinate synthase (B7LAF1; physiological direction left-to-right; by sequence model)
- Escherichia coli (strain ATCC 8739 / DSM 1576 / NBRC 3972 / NCIMB 8545 / WDCM 00012 / Crooks): nadA, Quinolinate synthase (B1IXY6; physiological direction left-to-right; by sequence model)
- Escherichia coli (strain K12 / DH10B): nadA, Quinolinate synthase (B1X6S4; physiological direction left-to-right; by sequence model)
- Escherichia coli (strain K12 / MC4100 / BW2952): nadA, Quinolinate synthase (C4ZXS1; physiological direction left-to-right; by sequence model)
- Escherichia coli (strain SE11): nadA, Quinolinate synthase (B6I7Q4; physiological direction left-to-right; by sequence model)
- Escherichia coli (strain SMS-3-5 / SECEC): nadA, Quinolinate synthase (B1LM42; physiological direction left-to-right; by sequence model)
- Escherichia coli (strain UTI89 / UPEC): nadA, Quinolinate synthase (Q1REI1; physiological direction left-to-right; by sequence model)
- Escherichia coli O127:H6 (strain E2348/69 / EPEC): nadA, Quinolinate synthase (B7ULM3; physiological direction left-to-right; by sequence model)
- Escherichia coli O139:H28 (strain E24377A / ETEC): nadA, Quinolinate synthase (A7ZJC5; physiological direction left-to-right; by sequence model)
- Escherichia coli O157:H7: nadA, Quinolinate synthase (Q8X963; physiological direction left-to-right; by sequence model)
- Escherichia coli O17:K52:H18 (strain UMN026 / ExPEC): nadA, Quinolinate synthase (B7N9Z2; physiological direction left-to-right; by sequence model)
- Escherichia coli O1:K1 / APEC: nadA, Quinolinate synthase (A1A8Z3; physiological direction left-to-right; by sequence model)
- Escherichia coli O45:K1 (strain S88 / ExPEC): nadA, Quinolinate synthase (B7MGK7; physiological direction left-to-right; by sequence model)
- Escherichia coli O6:H1 (strain CFT073 / ATCC 700928 / UPEC): nadA, Quinolinate synthase (Q8FJS7; physiological direction left-to-right; by sequence model)
- Escherichia coli O6:K15:H31 (strain 536 / UPEC): nadA, Quinolinate synthase (Q0TJV1; physiological direction left-to-right; by sequence model)
- Escherichia coli O7:K1 (strain IAI39 / ExPEC): nadA, Quinolinate synthase (B7NMW2; physiological direction left-to-right; by sequence model)
- Escherichia coli O8 (strain IAI1): nadA, Quinolinate synthase (B7M6B3; physiological direction left-to-right; by sequence model)
- Escherichia coli O81 (strain ED1a): nadA, Quinolinate synthase (B7MPN4; physiological direction left-to-right; by sequence model)
- Escherichia coli O9:H4 (strain HS): nadA, Quinolinate synthase (A7ZY06; physiological direction left-to-right; by sequence model)
- Escherichia fergusonii (strain ATCC 35469 / DSM 13698 / CCUG 18766 / IAM 14443 / JCM 21226 / LMG 7866 / NBRC 102419 / NCTC 12128 / CDC 0568-73): nadA, Quinolinate synthase (B7LKL5; physiological direction left-to-right; by sequence model)
- Fusobacterium nucleatum subsp. nucleatum (strain ATCC 25586 / DSM 15643 / BCRC 10681 / CIP 101130 / JCM 8532 / KCTC 2640 / LMG 13131 / VPI 4355): nadA, Quinolinate synthase (Q8R6C9; physiological direction left-to-right; by similarity)
- Geobacillus kaustophilus (strain HTA426): nadA, Quinolinate synthase (Q5KWQ2; physiological direction left-to-right; by sequence model)
- Geobacillus sp. (strain WCH70): nadA, Quinolinate synthase (C5D5F6; physiological direction left-to-right; by sequence model)
- Geobacillus thermodenitrificans (strain NG80-2): nadA, Quinolinate synthase (A4IRC0; physiological direction left-to-right; by sequence model)
- Geobacter metallireducens (strain ATCC 53774 / DSM 7210 / GS-15): nadA, Quinolinate synthase (Q39PS5; physiological direction left-to-right; by sequence model)
- Geobacter sp. (strain M21): nadA, Quinolinate synthase (C6E657; physiological direction left-to-right; by sequence model)
- Geobacter sulfurreducens (strain ATCC 51573 / DSM 12127 / PCA): nadA, Quinolinate synthase (Q74H71; physiological direction left-to-right; by sequence model)
- Geotalea uraniireducens (strain Rf4) (Geobacter uraniireducens): nadA, Quinolinate synthase (A5GDD6; physiological direction left-to-right; by sequence model)
- Gloeothece citriformis (strain PCC 7424) (Cyanothece sp. (strain PCC 7424)): nadA, Quinolinate synthase (B7KBV9; physiological direction left-to-right; by sequence model)
- Hahella chejuensis (strain KCTC 2396): nadA, Quinolinate synthase (Q2SCM1; physiological direction left-to-right; by sequence model)
- Halalkalibacterium halodurans (strain ATCC BAA-125 / DSM 18197 / FERM 7344 / JCM 9153 / C-125) (Bacillus halodurans): nadA, Quinolinate synthase (Q9KDJ3; physiological direction left-to-right; by sequence model)
- Haloarcula marismortui (strain ATCC 43049 / DSM 3752 / JCM 8966 / VKM B-1809) (Halobacterium marismortui): nadA, Quinolinate synthase (Q5UXB3; physiological direction left-to-right; by sequence model)
- Halobacterium salinarum (strain ATCC 29341 / DSM 671 / R1): nadA, Quinolinate synthase (B0R6K3; physiological direction left-to-right; by sequence model)
- Halobacterium salinarum (strain ATCC 700922 / JCM 11081 / NRC-1) (Halobacterium halobium): nadA, Quinolinate synthase (Q9HNZ1; physiological direction left-to-right; by sequence model)
- Helicobacter pylori (strain ATCC 700392 / 26695) (Campylobacter pylori): nadA, Quinolinate synthase (O25910; physiological direction left-to-right; by sequence model)
- Helicobacter pylori (strain HPAG1): nadA, Quinolinate synthase (Q1CRQ2; physiological direction left-to-right; by sequence model)
- Helicobacter pylori (strain J99 / ATCC 700824) (Campylobacter pylori J99): nadA, Quinolinate synthase (Q9ZJN1; physiological direction left-to-right; by sequence model)
- Herminiimonas arsenicoxydans: nadA, Quinolinate synthase (A4G431; physiological direction left-to-right; by sequence model)
- Herpetosiphon aurantiacus (strain ATCC 23779 / DSM 785 / 114-95): nadA, Quinolinate synthase (A9B1Q2; physiological direction left-to-right; by sequence model)
- Leptospira interrogans serogroup Icterohaemorrhagiae serovar Lai (strain 56601): nadA, Quinolinate synthase (Q8F8D9; physiological direction left-to-right; by sequence model)
- Leptospira interrogans serogroup Icterohaemorrhagiae serovar copenhageni (strain Fiocruz L1-130): nadA, Quinolinate synthase (Q72N73; physiological direction left-to-right; by sequence model)
- Listeria innocua serovar 6a (strain ATCC BAA-680 / CLIP 11262): nadA, Quinolinate synthase (Q929Z0; physiological direction left-to-right; by sequence model)
- Listeria monocytogenes serotype 4a (strain HCC23): nadA, Quinolinate synthase (B8DBQ6; physiological direction left-to-right; by sequence model)
- Listeria monocytogenes serotype 4b (strain CLIP80459): nadA, Quinolinate synthase (C1KWW9; physiological direction left-to-right; by sequence model)
- Listeria monocytogenes serotype 4b (strain F2365): nadA, Quinolinate synthase (Q71XZ5; physiological direction left-to-right; by sequence model)
- Listeria monocytogenes serovar 1/2a (strain ATCC BAA-679 / EGD-e): nadA, Quinolinate synthase (Q8Y5N2; physiological direction left-to-right; by sequence model)
- Lysinibacillus sphaericus (strain C3-41): nadA, Quinolinate synthase (B1HY35; physiological direction left-to-right; by sequence model)
- Marinobacter nauticus (strain ATCC 700491 / DSM 11845 / VT8) (Marinobacter aquaeolei): nadA, Quinolinate synthase (A1U1B1; physiological direction left-to-right; by sequence model)
- Mesorhizobium japonicum (strain LMG 29417 / CECT 9101 / MAFF 303099) (Mesorhizobium loti (strain MAFF 303099)): nadA2, Quinolinate synthase 2 (Q982F2; physiological direction left-to-right; by sequence model); nadA1, Quinolinate synthase 1 (Q98AV7; physiological direction left-to-right; by sequence model)
- Methanocaldococcus jannaschii (strain ATCC 43067 / DSM 2661 / JAL-1 / JCM 10045 / NBRC 100440) (Methanococcus jannaschii): nadA, Quinolinate synthase (Q57850; physiological direction left-to-right; by sequence model)
